A compound

[Properties]
Formula: C12H20N4O2
Exact mass: 252.1586
Mol weight: 252.31

[Classification]
Pesticides > Pesticides > Herbicides > Triazinone herbicides

Name of this compound: Hexazinone
KEGG compound C10926

[Cross-references]
CAS: 51235-04-2
PubChem: 13109
ChEBI: 5705
J-GLOBAL: J11.187B
